GRX4 (SGD:S000000976)
Organism: Saccharomyces cerevisiae S288C
Type: Gene Ontology causal activity model

Annotated activities:
- GRX4 has RNA polymerase II-specific DNA-binding transcription factor binding; input AFT1 [physical interaction: PMID 23045394]
- GRX4 has disulfide oxidoreductase activity [mutant phenotype: PMID 10567543]
- GRX4 has glutathione transferase activity [direct assay: PMID 32098918]
- GRX4 acts in actin cytoskeleton organization [mutant phenotype: PMID 20889785]
- GRX4 acts in negative regulation of transcription regulatory region DNA binding [mutant phenotype: PMID 23045394]
- GRX4 acts in intracellular iron ion homeostasis [genetic interaction: PMID 17074835]
- GRX4 acts in cellular response to oxidative stress [mutant phenotype: PMID 17074835]
Other statements:
- GRX4 (located in nucleus) [direct assay: PMID 14519092]